CTSC
Organism: Homo sapiens
Identifier: P53634
Protein name: Dipeptidyl peptidase 1

Regulation collected from pathway and interaction resources:
MYC (Myc proto-oncogene protein) activates CTSC [SPIKE; PMID 17093053]
AR (Androgen receptor) regulates transcription of CTSC [HTRIdb; PMID 20610535]
FOXP3 (Forkhead box protein P3) regulates transcription of CTSC [HTRIdb; PMID 20554955]
hsa-miR-199a-5p targets the mRNA of CTSC [miRTarBase; PMID 23201090]
hsa-miR-204-5p targets the mRNA of CTSC [miRecords; PMID 20369013]
Binding partners, no direction known: CTSC [HINT, HPRD; PMID 11726493, 17020538, 17353931, 22928782, 24592859, 30978322, 31413809]

Intercellular roles and location: extracellular, intracellular, receptor